EC 1.2.1.8: betaine-aldehyde dehydrogenase (BRENDA) (part 3 of 6)
Reaction: Betaine aldehyde + NAD+ + H2O = betaine + NADH + 2 H+

Ayala-Castro, H.G.; Valenzuela-Soto, E.M.; Figueroa-Soto, C.G.; Munoz-Clares, R.A. Complex, unusual conformational changes in kidney betaine aldehyde dehydrogenase suggested by chemical modification with disulfiram (2007), Arch. Biochem. Biophys., 468, 167-173.
Organisms: Sus scrofa
Reaction and mechanism: betaine aldehyde + NAD+ + H2O = betaine + NADH + 2 H+ (catalyzes the last irreversible step in the synthesis of the osmoprotector glycine betaine)
Cofactors: NAD+ (protective effects of NAD+ against inactivation of BADH by disulfiram); NADP+
Inhibitors (-): Disulfiram (CAS 97-77-8, reaction of disulfiram with protein thiol groups by formation of a mixed disulfide or formation of an intra-molecular disulfide resulting in conformational changes. Inactivation under pseudo-first order conditions occurs in a time- and dose-dependent manner. In the absence of disulfiram, but in the presence of 2% methanol as DSF vehicle, no changes in enzymatic activities are observed. Using a DSF concentration range 10-30 microM, inactivation kinetics were biphasic with rate constants differing in one order of magnitude, and inactivation partial. The residual activity at infinite time, decreases as the disulfiram concentrations increases, reaching a value near zero at 30 microM disulfiram, whereas the amplitude of the two inactivation phases increases, each one reaching about 50% of initial activity at 30 microM disulfiram.)
Source tissue: kidney (localized in cortex and medulla cells)
Subunits: homotetramer
Molecular weight: 230000 Da (for the homotetramer)
Purification: the protein undergoes several chromatographic and dialysis steps during purification
Renaturation: 2-mercaptoethanol, Reactivation of DSF-inactivated enzyme with 10 mM 2-mercaptoethanol; DTT, Reactivation of disulfiram-inactivated enzyme with 5 mM DTT; GSH, Reactivation of DSF-inactivated with 10 mM GSH
Names used: BADH; betaine aldehyde dehydrogenase; betaine aldehyde: NAD+ oxidoreductase; pkBADH

Cui, X.; Wang, Y.; Guo, J. Osmotic regulation of betaine content in Leymus chinensis under saline-alkali stress and cloning and expression of betaine aldehyde dehydrogenase (BADH) gene (2008), Chem. Res. Chin. Univ., 24, 204-209.
Organisms: Leymus chinensis
Reaction and mechanism: betaine aldehyde + NAD+ + H2O = betaine + NADH + 2 H+ catalyzes the last step of the two-step oxidation
Natural substrates and products: betaine aldehyde + NAD+ + H2O -> betaine + NADH + 2 H+ accumulation of betaine is a strategy of plants to survive drought, salinity, and extreme temperatures
Substrates and products: betaine aldehyde + NAD+ + H2O -> betaine + NADH + 2 H+ accumulation of betaine is a strategy of plants to survive drought, salinity, and extreme temperatures
Metals and ions: Cl- treatment of seedlings after germinating with 6.25-200 mmol/l; Na+ treatment of seedlings after germinating with 18.75-400 mmol/l
Activators (+): propan-2-yl 1-thio-beta-D-galactopyranoside for the expressed protein, final concentration of 1 mmol in culture solution
Localisation: peroxisome putative
Source tissue: seedling
Molecular weight: 56780 mass of expressed protein (LcBADH) determinating by SDS-PAGE
Cloning: the BADH gene of Leymus chinensis is cloned by RT-PCR and RACE technology and is designated as LcBADH. The cDNA sequence of LcBADH is 1774 bp including the open reading frame of 1521 bp (coding 506 amino acids). The vector of prokaryotic expression is constructed by inserting the LcBADH gene fragment into pET30a(+) and transformed into Escherichia coli BL21(DE3) Leymus chinensis
Application: agriculture potential: the BADH gene can be cloned from Leymus chinensis under stress treatment, which indicates that its expression and regulation may play an important role in stress tolerance. Therefore, it can be transformed into other plants to obtain transgenic species with a high saline-alkali tolerance by biotechnology; as a result, it can speed up the recovering and rebuilding of saline-alkaline grassland Leymus chinensis
Names used: BADH; betaine aldehyde dehydrogenase; LcBADH
Specific activity (µmol/min/mg): 0.00826 specific activity of expressed protein after 3 h IPTG induction. After disruption of the cells by ultrasonication, supernatant is used to assay the enzyme activity. Reaction is started by adding 0.05 ml of 10 mmol/l betaine aldehyde chloride at 30°C and lasted for 30 min. Specific activity is detected in crude enzyme extracts. BADH activity from induced bacteria is 75.3% higher than in the control.
Temperature Range [°C]: 30 assay at
pH Optimum: 9.6 assay at
pH Range: 7.8 10.1 assay at

Zhou, S.; Chen, X.; Xue, X.; Zhang, X.; Li, Y. Physiological and growth responses of tomato progenies harboring the betaine alhyde dehydrogenase gene to salt stress (2007), J. Integr. Plant Biol., 49, 628-637.
Organisms: Atriplex hortensis
Protein: five transgenic tomato (Lycopersicon esculentum Mill) lines T3-1, T3-3, T3-5, T3-8 and T3-9 with BADH gene from Atriplex hortensis are analysed concerning their behaviour under salt stress conditions and compared with cv. Bailichun wild type
Natural substrates and products: betaine aldehyde + NAD+ + H2O -> betaine + NADH + H+ (product: regulates osmotic pressure and protects enzyme activities; the transgenic plants have a higher accumulation of betaine)
Metals and ions: Ca2+ (results indicate that transgenic plants have a higher Ca2+ accumulation than the wild type under saline conditions); Cl- (results indicate that transgenic plants have a lower Cl- accumulation than the wild type under saline conditions); K+ (results indicate that transgenic plants have a higher K+ accumulation than the wild type under saline conditions); Na+ (results indicate that transgenic plants have a lower Na+ accumulation than the wild type under saline conditions)
Activators (+): NaCl (enzyme activity and betaine content are almost undetectable in the wild type under either normal or stressed conditions. The transgenic plants exhibit low levels of BADH activity under normal conditions, while the enzyme activity increases up to 20-fold when stressed by 1.0% and 1.5% NaCl.)
Specific activity: 0.00014 µmol/min/mg (NaCl level 0%, wild type); 0.00015 µmol/min/mg (NaCl level 1.5%, wild type); 0.00017 µmol/min/mg (NaCl level 1.0%, wild type); 0.00045 µmol/min/mg (NaCl level 0%, transgenic plant T3-5); 0.00078 µmol/min/mg (NaCl level 0%, transgenic plant T3-8); 0.00086 µmol/min/mg (NaCl level 0%, transgenic plant T3-3); 0.00111 µmol/min/mg (NaCl level 0%, transgenic plant T3-1); 0.00119 µmol/min/mg (NaCl level 0%, transgenic plant T3-9); 0.00523 µmol/min/mg (NaCl level 1.5%, transgenic plant T3-1); 0.00578 µmol/min/mg (NaCl level 1.5%, transgenic plant T3-9); 0.00625 µmol/min/mg (NaCl level 1.5%, transgenic plant T3-8); 0.00635 µmol/min/mg (NaCl level 1.0%, transgenic plant T3-1); 0.00662 µmol/min/mg (NaCl level 1.5%, transgenic plant T3-3); 0.00723 µmol/min/mg (NaCl level 1.0%, transgenic plant T3-5); 0.00736 µmol/min/mg (NaCl level 1.0%, transgenic plant T3-9); 0.00784 µmol/min/mg (NaCl level 1.0%, transgenic plant T3-3); 0.00826 µmol/min/mg (NaCl level 1.0%, transgenic plant T3-8); 0.00881 µmol/min/mg (NaCl level 1.5%, transgenic plant T3-5)
Source tissue: leaf
Temperature optimum: 37 °C (assay at)
Cloning: Seeds from T2 generation (lines T2-1, T2-3, T2-5, T2-8 and T2-9) of transgenic tomato containing the BADH gene from Atriplex hortensis were used
Names used: BADH; betaine aldehyde dehydrogenase

Chen, S.; Yang, Y.; Shi, W.; Ji, Q.; He, F.; Zhang, Z.; Cheng, Z.; Liu, X.; Xu, M. Badh2, encoding betaine aldehyde dehydrogenase, inhibits the biosynthesis of 2-scetyl-1-pyrroline, a major component in rice fragrance (2008), Plant Cell, 20, 1850-1861.
Organisms: Oryza sativa
Protein: BADH2 (B3VMC0), badh2 (B3VMC1), badh2 (B3VMC2)
Natural substrates and products: 3-aminopropionaldehyde + NAD+ + H2O -> 3-aminopropionate + NADH + H+; 4-aminobutyraldehyde + NAD+ + H2O -> 4-aminobutyrate + NADH + H+; betaine aldehyde + NAD+ + H2O -> betaine + NADH + H+ (belongs to the NAD-dependent dehydrogenase family, characterized by the typical aldehyde substrate binding domain); 2-acetyl-1-pyrroline, the presence of a dominant Badh2 allele encoding betaine aldehyde dehydrogenase inhibits the synthesis of 2-acetyl-1-pyrroline, a potent flavor component in rice fragrance. By contrast, the recessive allele badh2-E7, induces 2-acetyl-1-pyrroline formation; 2-acetyl-1-pyrroline; the presence of a dominant Badh2 allele encoding betaine aldehyde dehydrogenase inhibits the synthesis of 2-acetyl-1-pyrroline, a potent flavor component in rice fragrance. By contrast, the recessive allele, badh2-E2, induces 2-acetyl-1-pyrroline formation; dominant Badh2 allele encoding betaine aldehyde dehydrogenase inhibits the synthesis of 2-acetyl-1-pyrroline, a potent flavor component in rice fragrance. Because the absence of BADH2 protein results in fragrance, this suggests that Badh2 is not directly involved in biosynthesis. Alternative possibilities to explain the effect of BADH2 are that the BADH2 enzyme is involved in a competing pathway in which one of the 2-acetyl-1-pyrroline precursors serves as a BADH2 substrate or that BADH2 participates in 2-acetyl-1-pyrroline catabolism. The intact 503 amino acid BADH2 encoded by the complete Badh2 gene inhibits 2-acetyl-1-pyrroline biosynthesis by converting 4-aminobutyraldehyde to gamma-aminobutyric acid, whereas the absence of BADH2 due to nonfunctional badh2 alleles results in AB-ald accumulation and thus turns on the pathway toward 2-acetyl-1-pyrroline biosynthesis.
Cofactors: NAD+; NAD+ (The BADH2 enzyme is predicted to contain three domains: NAD binding, substrate binding, and oligomerization domain)
Specific activity: Determination of aldehyde dehydrogenase activity of purified intact BADH2 and partial BADH2 using various aldehyde substrates (1 mM betaine aldehyde, 50 microM 4-aminobutyraldehyde, and 50 microM 3-aminopropionaldehyde). Enzymatic activities were spectrophotometrically assayed by A340 at pH 8.0 at intervals of 0, 10, 20, 30, and 60 min after the initiation of reactions. The intact BADH2 showed high betaine aldehyde dehydrogenase activity, with a rapid increase in A340 within the first 10 min after the enzymatic reaction. In addition, intact BADH2 also showed strong 4-aminobutyraldehyde and 3-aminopropionaldehyde dehydrogenase activities.
Localisation: cytoplasm
Source tissue: plant (found in all plant tissues excepting roots); plant (found in all plant tissues excepting roots, and the transcript is detected at higher abundance in young, healthy leaves than in other tissues)
Post-translational modification: side-chain modification Attention: controlled vocabulary for this datafield (commentary)
Subunits: oligomer
Molecular weight: 55000 Da (determined by gel electrophoresis)
Cloning: in Escherichia coli strain BL21 (DE3)
Purification: using nickel-nitrilotriacetic acid agarose affinity chromatography columns after expression in E. coli; using nickel-nitrilotriacetic acid agarose affinity chromatography columns after expression in Escherichia coli; using nickel-nitrilotriacetic acid agarose after cloning and expression in Escherichia coli
Names used: BADH2; badh2-E2 (recessive allele, truncated form, with a 7-bp deletion in exon 2 (82 residues)); badh2-E7 (recessive allele, truncated form (251 amino acid polypeptide)); betaine aldehyde dehydrogenase

Zhang, Y.; Yin, H.; Li, D.; Zhu, W.; Li, Q. Functional analysis of BADH gene promoter from Suaeda liaotungensis K (2008), Plant Cell Rep., 27, 585-592.
Organisms: Suaeda liaotungensis
Natural substrates and products: betaine aldehyde + NAD+ + H2O -> glycine betaine + NADH + H+ (product: accumulated in many species in response to salt stress. It protects the cell by maintaining an osmotic balance with the environment and by stabilizing quaternary structure of complex proteins)
Activators (+): NaCl (with an increase in environmental NaCl concentration, the level of BADH transcription and expression rises by activation of the promotor region)
Localisation: chloroplast
Source tissue: plant
Cloning: partial characterization of the full-length BADH promoter of Suaeda liaotungensis through fusions of various lengths fused to the beta-glucuronidase coding sequence and subsequent expression in tobacco leaves treatment with NaCl are reported
Application: agriculture (gene expression under the control of inducible promoters is preferred in any strategy to produce transgenic plants with transgene-mediated improvements in resistance to salt.)
Names used: BADH; betaine aldehyde dehydrogenase

Yang, X.; Liang, Z.; Wen, X.; Lu, C. Genetic engineering of the biosynthesis of glycinebetaine leads to increased tolerance of photosynthesis to salt stress in transgenic tobacco plants (2008), Plant Mol. Biol., 66, 73-86.
Organisms: Spinacia oleracea
Natural substrates and products: betaine aldehyde + NAD+ + H2O -> glycine betaine + NADH + H+ (product: Results demonstrate that accumulation of glycine betaine in vivo in the chloroplast in tobacco plants by introducing the BADH gene for betaine aldehyde dehydrogenase from spinach resulted in increased tolerance of growth of young seedlings to salt stress. Furthermore results demonstrate that accumulation of glycine betaine in vivo leads to increased tolerance of CO2 assimilation to salt stress.)
Localisation: chloroplast
Source tissue: leaf (leaves are used for analyzing activities of enzymes from photosystem II)
Cloning: in Nicotiana tabacum, the BADH gene isolating from spinach is used to construct a vector plasmid that contained the promoter for 35S ribosomal RNA from CaMV35S, the sequence encoding the transit peptide of the small subunit of Rubisco of tobacco and the terminator of the gene for nopaline synthase. Nicotiana tabacum (wild type K326) is transformed with the resultant plasmid by the standard Agrobacterium-mediated method and five independent lines of transgenic tobacco plants are established. Transformed plants are used as the source of plant materials. The role of glycine betaine in vivo in protecting photosynthesis from salt stress is investigated.
Application: agriculture (potential application, genetic engineering results in enhanced tolerance of growth of young seedlings to salt stress. Results of investigation shows that transformation with the BADH gene may benefit efforts to improve crop yields in saline, arid and semi-arid regions where plants suffer salt stress)
Names used: BADH; betaine aldehyde dehydrogenase

Niu, X.; Zheng, W.; Lu, B.R.; Ren, G.; Huang, W.; Wang, S.; Liu, J.; Tang, Z.; Luo, D.; Wang, Y.; Liu, Y. An unusual posttranscriptional processing in two betaine aldehyde dehydrogenase loci of cereal crops directed by short, direct repeats in response to stress conditions (2007), Plant Physiol., 143, 1929-1942.
Organisms: Arabidopsis thaliana, Hordeum vulgare, Oryza sativa, Solanum lycopersicum, Spinacia oleracea, Triticum aestivum, Zea mays
Protein: ALDH10A8 (Q9S795), ALDH10A9 (Q9STS1) [Arabidopsis thaliana]; BBD1 (Q94IC0), BBD2 (Q94IC1) (BBD2 (Q94IC1): commentary) [Hordeum vulgare]; BADH1 (O24174), BADH2 (Q84LK3) (BADH1 (O24174): susp. japonica; susp. japonica and indica; different varieties are investigated; BADH2 (Q84LK3): subspecies japonica and indica) [Oryza sativa]; BADH (P17202) [Spinacia oleracea]; BADH (Q8LGQ9) [Triticum aestivum]; AMADH1B (Q53CF4) [Zea mays]
Reaction and mechanism: betaine aldehyde + NAD+ + H2O = betaine + NADH + 2 H+ (the enzyme catalyzes the second step of the two-step conversion of choline into glycine betaine) [Oryza sativa]
Natural substrates and products: betaine aldehyde + NAD+ + H2O -> glycine betaine + NADH + H+ [Solanum lycopersicum, Spinacia oleracea, Arabidopsis thaliana]; betaine aldehyde + NAD+ + H2O => glycine betaine + NADH + H+ (product: barley plants synthesize GB through catalytic reaction of the functional BADH protein, even though a large number of incorrectly processed BADH transcripts observed may considerably reduce the precise gene.) [Hordeum vulgare]; betaine aldehyde + NAD+ + H2O => glycine betaine + NADH + H+ (product: barley plants synthesize glycine betaine through catalytic reaction of the functional BADH protein, even though a large number of incorrectly processed BADH transcripts observe in this study may considerably reduce the precise gene) [Hordeum vulgare]; betaine aldehyde + NAD+ + H2O => glycine betaine + NADH + H+ (product: the appropriate level of glycine betaine may be regulated at both the transcriptional and posttranscriptional levels. Namely, the transcription is induced abundantly in response to the osmotic stresses, while the proper amount of precise gene products is balanced by posttranscriptional processing) [Oryza sativa]; betaine aldehyde + NAD+ + H2O => glycine betaine + NADH + H+ (product: the appropriate level of glycine may be regulated at both the transcriptional and posttranscriptional levels; namely, the transcription is induced abundantly in response to the osmotic stresses, while the proper amount of precise gene products is balanced by posttranscriptional processing) [Oryza sativa]
Activators (+): NaCl (at a concentration of 0.1 M, expression of BADH1 is increased) [Zea mays]; NaCl (at a concentration of 0.1 M, expression of BADH2 is increased) [Triticum aestivum, Zea mays]; NaCl (expression of OsBADH1 gene was very low without salt stress and increased under salt stress conditions. However, a high ion concentration (0.5 M) inhibited trancription of this gene) [Oryza sativa]; NaCl (expression of OsBADH2 gene is low without salt stress and increased under salt stress conditions. A high ion concentration (0.5 M) inhibited trancription of the gene) [Oryza sativa]
Inhibitors (-): NaCl (In response to high salt stress conditions numerous truncated transcripts of two BADH homologs resulting from an unusual posttranscriptional processing are detected in barley. The observed events take place at the 5' exonic region, and lead to the insertion of exogenous gene sequences and a variety of deletions that result in the removal of translation initiation codon, loss of functional domain, and frameshifts with premature termination by introducing stop codon.; In response to high salt stress conditions numerous truncated transcripts of two BADH homologs resulting from an unusual posttranscriptional processing are detected in barley. The observed events take place at the 5' exonic region, and lead to the insertion of exogenous gene sequences and a variety of deletions that results in the removal of translation initiation codon, loss of functional domain, and frameshifts with premature termination by introducing stop codon.) [Hordeum vulgare]; NaCl (0.5 M, expression of OsBADH2 is increased under salt stress conditions, but at high concentrations, expression is inhibited.; 0.5 M, firstly, expression of OsBADH1 is increased under salt stress conditions, but at high concentrations, expression has been inhibited.) [Oryza sativa]; NaCl (at a concentration of 0.5 M, expression of BADH2 is inhibited) [Triticum aestivum]; NaCl (at a concentration of 0.5 M, expression of BADH1 is inhibited; at a concentration of 0.5 M, expression of BADH2 is inhibited) [Zea mays]
Localisation: mitochondrion [Arabidopsis thaliana]
Source tissue: callus (source for isolating the total RNA) [Oryza sativa]; callus (source for isolating the totl RNA) [Oryza sativa]; leaf (mature leaf is used for isolating total RNA) [Oryza sativa]; leaf (mature leaf used for isolating the total RNA) [Oryza sativa]; seedling (source for isolating RNA) [Triticum aestivum, Solanum lycopersicum, Zea mays, Hordeum vulgare, Spinacia oleracea, Arabidopsis thaliana]; seedling (source for isolating the total RNA) [Oryza sativa]
Subunits: dimer [Oryza sativa]
Cloning: For OsBADH2, preliminary experiments based on RT-PCR show that the mRNA is expressed constitutively and multiple transcription products ae detected. Primers specific to the 5' region are used. To analyze the transcripts derived from the OsBADH2 gene, seedlings from different varieties under different rowth conditions are harvested for the total RNA isolation. As a result, all the 59 cDNA clones sequenced also have deletions at the 5' exonic region. Similar to that in the OsBADH1 gene, various unusual events in the OsBADH2 locus generate a number of truncated transcripts. The size of the deleted sequences from 5' UTR and exon(s) range from 112 to 523 nucleotides. [Oryza sativa]; To compare the posttranscriptional processing patterns of the BADH homologs between cereal crop species and more distantly related dicotyledonous species, RT-PCR experiments using total RNA extracted from seedlings of spinach are conducted. Primers designed to amplify the full length of mRNA of BADH homologs are used. As anticipated, the RT-PCR products of BADH homologs from Arabidopsis are of expected size for correctly processed transcripts. Sequencing analysis of 4 cDNA clones confirms the correct processing. [Arabidopsis thaliana]; To compare the posttranscriptional processing patterns of the BADH homologs between cereal crop species and more distantly related dicotyledonous species, RT-PCR experiments using total RNA extracted from seedlings of spinach are conducted. Primers designed to amplify the full length of mRNA of BADH homologs are used. As anticipated, the RT-PCR products of BADH homologs from spinach are of expected size for correctly processed transcripts. Sequencing analysis of 4 cDNA clones confirms the correct processing. [Spinacia oleracea]; To compare the posttranscriptional processing patterns of the BADH homologs between cereal crop species and more distantly related dicotyledonous species, RT-PCR experiments using total RNA extracted from seedlings of spinach are conducted. Primers designed to amplify the full length of mRNA of BADH homologs are used. As anticipated, the RT-PCR products of BADH homologs from tomato are of expected size for correctly processed transcripts. Sequencing analysis of 3 cDNA clones confirms the correct processing. [Solanum lycopersicum]; To determine whether the unusual events occurring in the BADH transcripts are specific only to the rice genome, RT-PCR experiments using the total RNA extracted from seedlings of maize species are carried out. These experiments used primers either to amplify the full length of mRNA or exclusively the 5' region of BADH homologs corresponding to those in rice. The sequencing data from a total of 6 cDNA clones demonstrate that all the tested cDNA clones have deletion(s) of the 5' exonic sequences resulting from the unusual posttranscriptional processing. [Zea mays]; To determine whether the unusual events occurring in the transcripts are specific only to the rice genome, RT-PCR experiments using the total RNA extracted from seedlings of barley are performed. These experiments use primers either to amplify the full length of mRNA or exclusively the 5' region of BADH homologs corresponding to those in rice. The sequencing data from a total of 5 cDNA clones demonstrate that all the tested cDNA clones have deletions of the 5' exonic sequences resulting from the unusual posttranscriptional processing. [Hordeum vulgare]; To determine whether the unusual events occurring in the transcripts are specific only to the rice genome, RT-PCR experiments using the total RNA extracted from seedlings of maize are performed. These experiments use primers either to amplify the full length of mRNA or exclusively the 5' region of BADH homologs corresponding to those in rice. The sequencing data from a total of 9 cDNA clones demonstrate that all the tested cDNA clones have deletions of the 5' exonic sequences resulting from the unusual posttranscriptional processing. [Zea mays]; To determine whether the unusual events occurring in the transcripts are specific only to the rice genome, RT-PCR experiments using the total RNA extracted from seedlings of wheat are performed. These experiments use primers either to amplify the full length of mRNA or exclusively the 5' region of BADH homologs corresponding to those in rice. Sequencing data from 22 DNA clones demonstrate that all the tested cDNA clones had deletion(s) of the 5' exonic sequences resulting from the unusual posttranscriptional processing. [Triticum aestivum]
Cloning: To determine whether the unusual events occurring in the transcripts are specific only to the rice genome, RT-PCR experiments using the total RNA extracted from seedlings wheat are performed. These experiments use primers either to amplify the full length of mRNA or exclusively the 5' region of BADH homologs corresponding to those in rice. Sequencing data from 4 DNA clones demonstrate that all the tested cDNA clones had deletion(s) of the 5' exonic sequences resulting from the unusual posttranscriptional processing. [Triticum aestivum]; To determine whether the unusual events occurring in the transcripts were specific only to the rice genome, RT-PCR experiments using the total RNA extracted from seedlings of barley are performed. These experiments use primers either to amplify the full length of mRNA or exclusively the 5' region of BADH homologs corresponding to those in rice. The sequencing data from a total of 6 cDNA clones demonstrate that all the tested cDNA clones have deletions of the 5' exonic sequences resulting from the unusual posttranscriptional processing. [Hordeum vulgare]; to examine whether the expressed products are OsBADh1 gene, the RT-PCR-amplified fragments are cloned and sequenced. Primers derived from 5' and 3' untranslated regions are used to isolate the full length of OsBADH1 cDNA clones. Resultant sequencing analysis reveal that the cDNAs are truncated at the 5' exonic region. Observed expression products are shorter than the expected size of 695 bp of the 5' exonic region. Sequence comparison of the cDNAs reveal a considerable variation in their structural compositions. All of the cDNAs contain a deletion of the 5' coding sequence within the OsBADH1 gene. The deleted exon material ranged from 28 to 225 nucleotides in size. The start-point of the deletions in four cDNAs begin with the first nucleotide of the coding sequence, which give rise to the loss of translation initiation codon. 32 cDNAs encode derivatives with frame-shifts in the open reading frame , introducing various stop codons at different positions. Only 5 cDNA clones show the potential to encode partial BADH1 proteins with deletions that code for a part of the putative NAD+ binding domain. Most of the missing sequences from the truncated transcripts indicate above involved 2 different exons, and in a few cases the truncation take place within a single exon. In addition, two independent deletions of exon materials within a single cDNA clone are observed in 5 clones. Therefore, no cDNA is found to have the capacity to encode the full length of the OsBADH1 protein, indicating that correctly processed transcripts represent a very small proportion of the total cytoplasmic mature OsBADH1 RNA population and consequently that the majority of the OsBADH1 mRNAs are unlikely to encode functional proteins. [Oryza sativa]
Names used: BADH [Triticum aestivum, Solanum lycopersicum, Oryza sativa, Zea mays, Hordeum vulgare, Spinacia oleracea, Arabidopsis thaliana]; BADH1 [Triticum aestivum, Zea mays, Hordeum vulgare, Arabidopsis thaliana]; BADH2 [Zea mays, Triticum aestivum, Hordeum vulgare, Arabidopsis thaliana]; betaine aldehyde dehydrogenase [Triticum aestivum, Solanum lycopersicum, Oryza sativa, Zea mays, Hordeum vulgare, Spinacia oleracea, Arabidopsis thaliana]; betaine aldehyde dehydrogenase 1, chloroplastic [Arabidopsis thaliana]; betaine aldehyde dehydrogenase 2 [Arabidopsis thaliana]; betaine aldehyde dehydrogenase, chloroplastic [Spinacia oleracea]; OsBADH1 [Oryza sativa]; OsBADH2 [Oryza sativa]

Zhang, F.; Niu, B.; Wang, Y.; Chen, F.; Wang, S.; Xu, Y.; Jiang, L.; Gao, S.; Wu, J.; Tang, L.; Jia, Y. A novel betaine aldehyde dehydrogenase gene from Jatropha curcas, encoding an enzyme implicated in adaptation to environmental stress (2008), Plant Sci., 174, 510-518.
Organisms: Jatropha curcas
Protein: BADH (B2BBY6)
Natural substrates and products: betaine aldehyde + NAD+ + H2O => glycine betaine + NADH + H+ (product: glycine betaine is not only an nontoxic osmoprotectant but also maintains protein and membrane conformations under various stress conditions)
Cofactors: NAD+
Metals and ions: Cl- (BADH plays an important role in the tolerance of plants to salinity); Na+ (BADH plays an important role in the tolerance of plants to salinity)
Activators (+): NaCl (Expression of JcBD1 protein under different salt concentrations increased clearly in recombinant plasmid transgenic cells at the presence of 100-400 mM NaCl)
Specific activity: activities assayed in 400 ml of reaction mixture consisting of 20 mM TrisHCl buffer, 0.5 mM NAD+, 5 mM DTT, and 100 ml purified protein elutes solution or crude bacterial extracts. The substrate betaine aldehyde is added to the reaction mixtures after preincubation for 10 min at 37°C to start the reactions. Enzyme activities are determined according to the absorbance at 340 nm (reflecting the consumption of NAD+). One unit of the activity is defined as 1 micromol/min of NAD+ consumption. The purified recombinant protein solution and crude bacterial extracts of the transformed cells both show high enzymatic activities. The activity is 2.53 nmol/ml and 2.06 nmol/ml, respectively, whereas crude bacterial extracts of untransformed Escherichia coli is 0.68 nmol/ml
Source tissue: flower (found in all plant tissues excepting roots, expression level is highest in leaves and stems); leaf (found in all plant tissues excepting roots, expression level is highest in leaves and stems); root (find in all plant tissues excepting roots, expression level is highest in leaves and stems); seed (found in all plant tissues excepting roots, expression level is highest in leaves and stems); stem (found in all plant tissues excepting roots, expression level is highest in leaves and stems)
Molecular weight: 80000 Da (Expressed protein analyzed by SDSPAGE)
pH optimum: 8 (assay at)
pI: 5.3 (calculated from amino acid sequence)
Stability: total RNA of leaves subjected to RT-PCR analysis to examine the influence of environmental stress like drought, salt or heat on BADH expression. Results showed tha JcBD1 gene transcripts of those plants exposed to 30% PEG, 300 mM NaCl or 50°C heat stress were obviously higher than that of the control plants. JcBD1 mRNA levels in stress treated leaved are increased by 79% or more, as compared with the control, which strongly confirms that mRNA expression are relative to abiotic stress.
Cloning: expressed in Escherichia coli BL21
Purification: For purification of the recombinant protein, cells of 500 ml culture are harvested. Pellet is suspended in lysis buffer and suspension was incubated. Following sonication, suspension is centrifuged. Clear supernatant is collected and loaded onto a Glutathione-Agarose column equilibrated with buffer (20 mM Tris-HCl (pH 8.0), 5.0 mM EDTA). The recombinant protein is eluted with elution buffer (20 mM Tris-HCl (pH 8.0), 5.0 mM EDTA, and 1.0 mM reduced glutathione). Eluted protein is collected and the purity is analyzed by 12% SDS-PAGE. To remove the GST moiety, the recombinant proteins are digested with PreScission protease.
Application: energy production (the seed of the plant is the raw material for biodiesels)
Names used: BADH; betaine aldehyde dehydrogenase; JcBD1

Munoz-Clares, R.A.; Diaz-Sanchez, A.G.; Gonzalez-Segura, L.; Montiel, C. Kinetic and structural features of betaine aldehyde dehydrogenases: Mechanistic and regulatory implications (2010), Arch. Biochem. Biophys., 493, 71-81.
Organisms: Pseudomonas aeruginosa
Protein: betB (Q9HTJ1)
Natural substrates and products: betaine aldehyde + NAD(P)+ + H2O => glycine betaine + NAD(P)H + H+
Substrates and products: 3-aminopropionaldehyde + NAD(P)+ + H2O -> ?; 3-dimethylsulfoniopropionaldehyde + NAD(P)+ + H2O -> ?; 4-N-trimethylaminobutyraldehyde + NAD(P)+ + H2O -> ?; gamma-aminobutyraldehyde + NAD(P)+ + H2O -> ?; BADH can also use as substrates aminoaldehydes and other quaternary ammonium and tertiary sulfonium compounds, thereby participating in polyamine catabolism and in the synthesis of gamma-aminobutyrate, carnitine, and 3-dimethylsulfoniopropionate
Cofactors: NAD+; NADP+
Metals and ions: K+
Inhibitors (-): NAD+ (substrate inhibition by high concentrations of NAD+)
Subunits: homodimer
Names used: BADH; betaine aldehyde dehydrogenase; betaine aldehyde:NAD(P)+ oxidoreductase; PaBADH